Pathway: Sphingolipid signaling pathway
KEGG reference pathway map04071
Class: Environmental Information Processing > Signal transduction

Sphingomyelin (SM) and its metabolic products are now known to have second messenger functions in a variety of cellular signaling pathways. Particularly, the sphingolipid metabolites, ceramide (Cer) and sphingosine-1-phosphate (S1P), have emerged as a new class of potent bioactive molecules. Ceramide can be generated de novo or by hydrolysis of membrane sphingomyelin by sphingomyelinase (SMase). Ceramide is subsequently metabolized by ceramidase to generate sphingosine (Sph) which in turn produces S1P through phosphorylation by sphingosine kinases 1 and 2 (SphK1, 2). Both ceramide and S1P regulate cellular responses to stress, with generally opposing effects. S1P functions as a growth and survival factor, acting as a ligand for a family of G protein-coupled receptors, whereas ceramide activates intrinsic and extrinsic apoptotic pathways through receptor-independent mechanisms.

## Interactions and regulation
* Key: -> activation, -| inhibition, => induced expression, =| repressed expression, --- binding, -+- dissociation, ..> indirect effect, -/- lost interaction, ... state change.
* TNF -> TNFRSF1A
* TNFRSF1A -> NSMAF; TRADD
* TRADD -> TRAF2
* TRAF2 -> SPHK (indirect effect)
* NSMAF -> SMPD2
* Peroxynitrite -> SMPD1 (indirect effect)
* Adenosine -> ADORA1 group (ADORA1, ADORA3, BDKRB2, OPRD1)
* ADORA1 group -> GNAI
* GNAI -> PLCB
* PLCB -> PRKCE (indirect effect)
* PRKCE -> SPHK
* FCER1A/MS4A2/FCER1G --- FYN
* FYN -> GAB2
* GAB2 -> PIK3CA_B_D/PIK3R1_2_3
* PIK3CA_B_D/PIK3R1_2_3 -> Phosphatidylinositol-3,4,5-trisphosphate
* Phosphatidylinositol-3,4,5-trisphosphate -> PLD1_2
* PLD1_2 -> SPHK
* N-Acylsphingosine -> CTSD; MAP3K5; PRKCZ; PPP2C group (PPP2C, PPP2R1, PPP2R2, PPP2R3, PPP2R5)
* MAP3K5 -> JNK; P38
* P38 -> BAX (indirect effect)
* P38 -| AKT
* AKT -> BCL2
* BCL2 --- TP53
* JNK -> BAX (indirect effect)
* CTSD -> BID (indirect effect)
* BID -> BAX
* PRKCZ -| AKT
* PPP2C group -| AKT; BCL2 (dephosphorylation)
* KNG -> ADORA1 group
* ERK -> SPHK
* Sphingosine 1-phosphate -> S1PR1; S1PR2; S1PR3; S1PR4; S1PR5
* S1PR2 -> GNAI; GNAQ; GNA12/GNA13
* GNAI -> HRAS/KRAS/NRAS; PIK3CA_B_D/PIK3R1_2_3
* HRAS/KRAS/NRAS -> RAF1
* RAF1 -> MAP2K1/MAP2K2 (phosphorylation)
* MAP2K1/MAP2K2 -> ERK (phosphorylation)
* PIK3CA_B_D/PIK3R1_2_3 -> RAC1/RAC2/RAC3
* Phosphatidylinositol-3,4,5-trisphosphate -> PDPK1
* PDPK1 -> AKT
* AKT -> NOS3 (phosphorylation)
* NOS3 -> Nitric oxide
* PLCB -> D-myo-Inositol 1,4,5-trisphosphate; Diacylglycerol
* Diacylglycerol -> PRKCA/PRKCB/PRKCG
* GNAQ -> PLCB
* GNA12/GNA13 -> RHOA
* RHOA -> ROCK1/ROCK2
* ROCK1/ROCK2 -> PTEN; NFKB1/RELA
* S1PR1 -> GNAI
* S1PR5 -> GNAI; GNA12/GNA13
* S1PR3 -> GNAI; GNAQ; GNA12/GNA13
* S1PR4 -> GNAI; GNA12/GNA13

## Orthologs on the map
* serine palmitoyltransferase (SPT, spt, K00654) [EC 2.3.1.50]: human SPTLC1, SPTLC3, SPTLC2; budding yeast LCB2, LCB1
* phosphatidylinositol-4,5-bisphosphate 3-kinase catalytic subunit alpha/beta/delta (PIK3CA_B_D, K00922) [EC 2.7.1.153]: human PIK3CA, PIK3CB, PIK3CD, PIK3CG
* phosphatidylinositol-3,4,5-trisphosphate 3-phosphatase and dual-specificity protein phosphatase PTEN (PTEN, K01110) [EC 3.1.3.16, 3.1.3.48, 3.1.3.67]: human PTEN; budding yeast TEP1
* phospholipase D1/2 (PLD1_2, K01115) [EC 3.1.4.4]: human PLD1, PLD2; budding yeast SPO14
* cathepsin D (CTSD, K01379) [EC 3.4.23.5]: human CTSD
* alkaline ceramidase (ACER1_2, ASAH3, K01441) [EC 3.5.1.23]: human ACER1, ACER2
* sphinganine-1-phosphate aldolase (SGPL1, DPL1, K01634) [EC 4.1.2.27]: human SGPL1; budding yeast DPL1
* apoptosis regulator BAX (BAX, K02159): human BAX
* apoptosis regulator Bcl-2 (BCL2, K02161): human BCL2
* nuclear factor NF-kappa-B p105 subunit (NFKB1, K02580): human NFKB1
* phosphoinositide-3-kinase regulatory subunit alpha/beta/delta (PIK3R1_2_3, K02649): human P3R3URF-PIK3R3, PIK3R5, PIK3R1, PIK3R2, PIK3R3
* classical protein kinase C alpha type (PRKCA, K02677) [EC 2.7.11.13]: human PRKCA, PRKCB, PRKCG; budding yeast PKC1
* GTPase HRas (HRAS, K02833): human HRAS
* tumor necrosis factor superfamily, member 2 (TNF, TNFA, K03156): human TNF
* tumor necrosis factor receptor superfamily member 1A (TNFRSF1A, TNFR1, K03158): human TNFRSF1A
* tumor necrosis factor receptor type 1-associated DEATH domain protein (TRADD, K03171): human TRADD
* TNF receptor-associated factor 2 (TRAF2, K03173) [EC 2.3.2.27]: human TRAF2
* serine/threonine-protein phosphatase 2A regulatory subunit A (PPP2R1, K03456): human PPP2R1A, PPP2R1B; budding yeast TPD3
* kininogen (KNG, BK, K03898): human KNG1
* bradykinin receptor B2 (BDKRB2, K03916): human BDKRB2
* delta-type opioid receptor (OPRD1, K04213): human OPRD1
* adenosine receptor A1 (ADORA1, K04265): human ADORA1
* adenosine receptor A3 (ADORA3, K04268): human ADORA3
* sphingosine 1-phosphate receptor 1 (S1PR1, EDG1, K04288): human S1PR1
* sphingosine 1-phosphate receptor 3 (S1PR3, EDG3, K04290): human S1PR3
* sphingosine 1-phosphate receptor 2 (S1PR2, EDG5, K04292): human S1PR2
* sphingosine 1-phosphate receptor 4 (S1PR4, EDG6, K04293): human S1PR4
* sphingosine 1-phosphate receptor 5 (S1PR5, EDG8, K04295): human S1PR5
* guanine nucleotide-binding protein subunit alpha-12 (GNA12, K04346): human GNA12
* serine/threonine-protein phosphatase 2A regulatory subunit B (PPP2R2, K04354): human PPP2R2A, PPP2R2B, PPP2R2C, PPP2R2D; budding yeast CDC55
* RAF proto-oncogene serine/threonine-protein kinase (RAF1, K04366) [EC 2.7.11.1]: human RAF1
* mitogen-activated protein kinase kinase 1 (MAP2K1, MEK1, K04368) [EC 2.7.12.2]: human MAP2K1
* mitogen-activated protein kinase kinase 2 (MAP2K2, MEK2, K04369) [EC 2.7.12.2]: human MAP2K2
* mitogen-activated protein kinase 1/3 (ERK, MAPK1_3, K04371) [EC 2.7.11.24]: human MAPK1, MAPK3; budding yeast FUS3, KSS1
* serine/threonine-protein phosphatase 2A catalytic subunit (PPP2C, K04382) [EC 3.1.3.16]: human PPP2CA, PPP2CB; budding yeast PPH21, PPH22
* Ras-related C3 botulinum toxin substrate 1 (RAC1, K04392): human RAC1
* mitogen-activated protein kinase kinase kinase 5 (MAP3K5, ASK1, K04426) [EC 2.7.11.25]: human MAP3K5
* mitogen-activated protein kinase 8/9/10 (c-Jun N-terminal kinase) (JNK, K04440) [EC 2.7.11.24]: human MAPK8, MAPK9, MAPK10
* p38 MAP kinase (P38, K04441) [EC 2.7.11.24]: human MAPK14, MAPK11, MAPK13, MAPK12; budding yeast HOG1
* tumor protein p53 (TP53, P53, K04451): human TP53
* RAC serine/threonine-protein kinase (AKT, K04456) [EC 2.7.11.1]: human AKT3, AKT1, AKT2
* Ras homolog gene family, member A (RHOA, K04513): human RHOA; budding yeast RHO1
* Rho-associated protein kinase 1 (ROCK1, K04514) [EC 2.7.11.39]: human ROCK1, ROCK2
* guanine nucleotide-binding protein G(i) subunit alpha (GNAI, K04630): human GNAI1, GNAI2, GNAI3; budding yeast GPA2
* guanine nucleotide-binding protein G(q) subunit alpha (GNAQ, K04634): human GNAQ
* guanine nucleotide-binding protein subunit alpha-13 (GNA13, K04639): human GNA13
* sphingoid base N-stearoyltransferase (CERS1, LASS1, K04710) [EC 2.3.1.299]: human CERS1, CERS3, CERS6, CERS2, CERS4, CERS5
* sphingolipid 4-desaturase/C4-monooxygenase (DEGS, K04712) [EC 1.14.19.17, 1.14.18.5]: human DEGS2, DEGS1
* sphingomyelin synthase / ceramide phosphoethanolamine synthase / phosphatidylethanolamine phospholipase C (SGMS, K04714) [EC 2.7.8.27, 2.7.8.48, 3.1.4.62]: human SGMS2, SGMS1
* sphingosine-1-phosphate phosphatase 1 (SGPP1, K04716) [EC 3.1.3.114]: human SGPP1
* sphingosine-1-phosphate phosphotase 2 (SGPP2, K04717) [EC 3.1.3.114]: human SGPP2
* sphingosine kinase (SPHK, K04718) [EC 2.7.1.91]: human SPHK2, SPHK1; budding yeast LCB5, LCB4
* BH3 interacting domain death agonist (BID, K04726): human BID
* transcription factor p65 (RELA, K04735): human RELA
* ATP-binding cassette, subfamily C (CFTR/MRP), member 1 (ABCC1, K05665) [EC 7.6.2.3]: human ABCC1; budding yeast YCF1, YOR1, BPT1
* tyrosine-protein kinase Fyn (FYN, K05703) [EC 2.7.10.2]: human FYN
* phosphatidylinositol phospholipase C, beta (PLCB, K05858) [EC 3.1.4.11]: human PLCB1, PLCB2, PLCB3, PLCB4
* 3-phosphoinositide dependent protein kinase-1 (PDPK1, K06276) [EC 2.7.11.1]: human PDPK1; budding yeast PKH3, PKH1, PKH2
* GTPase KRas (KRAS, KRAS2, K07827): human KRAS; budding yeast RAS2, RAS1
* GTPase NRas (NRAS, K07828): human NRAS
* Ras-related C3 botulinum toxin substrate 2 (RAC2, K07860): human RAC2
* Ras-related C3 botulinum toxin substrate 3 (RAC3, K07861): human RAC3
* high affinity immunoglobulin epsilon receptor subunit gamma (FCER1G, K07983): human FCER1G
* high affinity immunoglobulin epsilon receptor subunit alpha (FCER1A, K08089): human FCER1A
* high affinity immunoglobulin epsilon receptor subunit beta (MS4A2, FCER1B, K08090): human MS4A2
* GRB2-associated-binding protein 2 (GAB2, K08091): human GAB2
* serine/threonine-protein phosphatase 2A regulatory subunit B'' (PPP2R3, K11583): human PPP2R3B, PPP2R3C, PPP2R3A
* serine/threonine-protein phosphatase 2A regulatory subunit B' (PPP2R5, K11584): human PPP2R5A, PPP2R5B, PPP2R5C, PPP2R5D, PPP2R5E; budding yeast RTS1
* acid ceramidase (ASAH1, K12348) [EC 3.5.1.23]: human ASAH1
* neutral ceramidase (ASAH2, K12349) [EC 3.5.1.23]: human ASAH2
* sphingomyelin phosphodiesterase (SMPD1, ASM, K12350) [EC 3.1.4.12]: human SMPD1
* sphingomyelin phosphodiesterase 2 (SMPD2, K12351) [EC 3.1.4.12]: human SMPD2; budding yeast ISC1
* nitric-oxide synthase, endothelial (NOS3, K13242) [EC 1.14.13.39]: human NOS3
* Rho-associated protein kinase 2 (ROCK2, K17388) [EC 2.7.11.39]: human ROCK2
* novel protein kinase C epsilon type (PRKCE, K18050) [EC 2.7.11.13]: human PRKCE
* atypical protein kinase C zeta type (PRKCZ, K18952) [EC 2.7.11.13]: human PRKCZ
* factor associated with neutral sphingomyelinase activation (NSMAF, FAN, K18953): human NSMAF
* classical protein kinase C beta type (PRKCB, K19662) [EC 2.7.11.13]: human PRKCB
* classical protein kinase C gamma type (PRKCG, K19663) [EC 2.7.11.13]: human PRKCG
* sphingoid base N-palmitoyltransferase (CERS5_6, LASS5_6, K23727) [EC 2.3.1.291]: human CERS6, CERS5
* very-long-chain ceramide synthase (CERS2_4, LASS2_4, K24621) [EC 2.3.1.297]: human CERS2, CERS4
* very-long-chain ceramide synthase / ultra-long-chain ceramide synthase (CERS3, LASS3, K24622) [EC 2.3.1.297, 2.3.1.298]: human CERS3
* serine palmitoyltransferase small subunit (SPTSS, K26384): human SPTSSB, SPTSSA
* Orm family protein (ORMDL, ORM, K28680): human ORMDL2, ORMDL1, ORMDL3

## Compounds
* L-Serine (C00065)
* Palmitoyl-CoA (C00154)
* Diacylglycerol (C00165)
* N-Acylsphingosine (C00195)
* Adenosine (C00212)
* Sphingosine (C00319)
* Ethanolamine phosphate (C00346)
* Nitric oxide (C00533)
* Sphingomyelin (C00550)
* Sphinganine (C00836)
* D-myo-Inositol 1,4,5-trisphosphate (C01245)
* Phosphatidylinositol-3,4,5-trisphosphate (C05981)
* Sphingosine 1-phosphate (C06124)
* Dihydroceramide (C12126)
* Peroxynitrite (C16845)

## Related pathways
* Sphingolipid metabolism (map00600)
* MAPK signaling pathway (map04010)
* Lysosome (map04142)
* PI3K-Akt signaling pathway (map04151)

## References
* Hannun YA and Obeid LM. Principles of bioactive lipid signalling: lessons from sphingolipids. Nat Rev Mol Cell Biol 9:139-50 (2008) doi:10.1038/nrm2329
* Taha TA et al. A house divided: ceramide, sphingosine, and sphingosine-1-phosphate in programmed cell death. Biochim Biophys Acta 1758:2027-36 (2006) doi:10.1016/j.bbamem.2006.10.018
* Liu J et al. A review of ceramide analogs as potential anticancer agents. Future Med Chem 5:1405-21 (2013) doi:10.4155/fmc.13.107
* Kono M et al. Sphingosine-1-phosphate regulation of mammalian development. Biochim Biophys Acta 1781:435-41 (2008) doi:10.1016/j.bbalip.2008.07.001
* Olivera A. Unraveling the complexities of sphingosine-1-phosphate function: the mast cell model. Prostaglandins Other Lipid Mediat 86:1-11 (2008) doi:10.1016/j.prostaglandins.2008.02.005
* Brunkhorst R et al. Fingolimod for the treatment of neurological diseases-state of play and future perspectives. Front Cell Neurosci 8:283 (2014) doi:10.3389/fncel.2014.00283
* Rosen H and Goetzl EJ. Sphingosine 1-phosphate and its receptors: an autocrine and paracrine network. Nat Rev Immunol 5:560-70 (2005) doi:10.1038/nri1650
* Pyne S and Pyne NJ. Sphingosine 1-phosphate signalling in mammalian cells. Biochem J 349:385-402 (2000) doi:10.1042/bj3490385
* Egom EE et al. Activation of Pak1/Akt/eNOS signaling following sphingosine-1-phosphate release as part of a mechanism protecting cardiomyocytes against ischemic cell injury. Am J Physiol Heart Circ Physiol 301:H1487-95 (2011) doi:10.1152/ajpheart.01003.2010
* Jin ZQ et al. Sphingosine kinase activation mediates ischemic preconditioning in murine heart. Circulation 110:1980-9 (2004) doi:10.1161/01.CIR.0000143632.06471.93
* Melendez AJ. Sphingosine kinase signalling in immune cells: potential as novel therapeutic targets. Biochim Biophys Acta 1784:66-75 (2008) doi:10.1016/j.bbapap.2007.07.013
* Halova I et al. Mast cell chemotaxis - chemoattractants and signaling pathways. Front Immunol 3:119 (2012) doi:10.3389/fimmu.2012.00119
* Kraft S and Kinet JP. New developments in FcepsilonRI regulation, function and inhibition. Nat Rev Immunol 7:365-78 (2007) doi:10.1038/nri2072
* Gilfillan AM and Tkaczyk C. Integrated signalling pathways for mast-cell activation. Nat Rev Immunol 6:218-30 (2006) doi:10.1038/nri1782
* Osawa Y et al. TNF-alpha-induced sphingosine 1-phosphate inhibits apoptosis through a phosphatidylinositol 3-kinase/Akt pathway in human hepatocytes. J Immunol 167:173-80 (2001) doi:10.4049/jimmunol.167.1.173
* Montfort A et al. FAN (factor associated with neutral sphingomyelinase activation), a moonlighting protein in TNF-R1 signaling. J Leukoc Biol 88:897-903 (2010) doi:10.1189/jlb.0410188
* Chatterjee S. Neutral sphingomyelinase: past, present and future. Chem Phys Lipids 102:79-96 (1999) doi:10.1016/S0009-3084(99)00077-8
* Xie T et al. Ceramide sensing by human SPT-ORMDL complex for establishing sphingolipid homeostasis. Nat Commun 14:3475 (2023) doi:10.1038/s41467-023-39274-y
* PubMed ids linked to this entry: 10880336, 11001563, 11418646, 15451787, 15999095, 16470226, 17161984, 17438574, 17913601, 18216770, 18403224, 18675379, 20534702, 21705677, 22654878, 23919551, 25309325, 37308477
